Organism: Homo sapiens
Source: UniProt keyword, keyword

Members (13):
DGUOK, DNA2, MGME1, POLG, POLG2, RNASEH1, RRM1, RRM2B, SLC25A4, TK2, TOP3A, TWNK, TYMP

Category: Progressive external ophthalmoplegia